Organism: Homo sapiens

Regulation collected from pathway and interaction resources:
- AKT1 (RAC-alpha serine/threonine-protein kinase) activates [this gene product] [HINT, HPRD, HPRD-phos, InnateDB, NetworKIN, PhosphoPoint, PhosphoSite, SIGNOR, iPTMnet, phosphoELM; PMID 12757707, 12741986, 17570479, 15757972, 15824120, 17540008, 20037628, 20477910, 23213356, 23719381, 24858692, 24903464, 29212253, 29758256, 33709453, 34302818]
- DZIP3 (E3 ubiquitin-protein ligase DZIP3) inhibits [this gene product] [HINT, HPRD, IntAct, Lit-BM-17, SIGNOR, SPIKE; PMID 24326307, 16713569, 32814053]
- DMPK (Myotonin-protein kinase) acts on [this gene product] [HPRD, IntAct, PhosphoPoint, SPIKE; PMID 16713569, 32814053]
- FYN (Tyrosine-protein kinase Fyn) acts on [this gene product] [HPRD, IntAct, PhosphoPoint, SPIKE; PMID 16713569, 32814053]
- NLK (Serine/threonine-protein kinase NLK) acts on [this gene product] [HPRD, IntAct, PhosphoPoint, SPIKE; PMID 16713569, 32814053]
- PIM2 (Serine/threonine-protein kinase pim-2) acts on [this gene product] [HPRD, IntAct, PhosphoPoint, SPIKE; PMID 16713569, 32814053]
- UBE2E1 (Ubiquitin-conjugating enzyme E2 E1) inhibits [this gene product] [BioGRID, Lit-BM-17, Wang; PMID 25641559, 18439907]
- CDK6 (Cyclin-dependent kinase 6) acts on [this gene product] [HPRD, PhosphoPoint, SPIKE; PMID 16713569]
- MDM2 (E3 ubiquitin-protein ligase Mdm2) inhibits [this gene product] [SIGNOR; PMID 28212558]
- RPS6KA5 (Ribosomal protein S6 kinase alpha-5) activates [this gene product] [PhosphoSite, SIGNOR, iPTMnet; PMID 23719381]
- STUB1 (E3 ubiquitin-protein ligase CHIP) inhibits [this gene product] [SIGNOR; PMID 16831871]
- WNK2 (Serine/threonine-protein kinase WNK2) acts on [this gene product] [HPRD, PhosphoPoint, SPIKE; PMID 16713569]
- Signalling regulators without a cited paper, each acts on [this gene product]: PDK1 [HPRD, PhosphoSite, phosphoELM]; PRKACA [HPRD, PhosphoSite, iPTMnet, phosphoELM]; RPS6KA2, RPS6KA4 [PhosphoSite]
- AR (Androgen receptor) regulates transcription of [this gene product] [HTRIdb; PMID 20610535]
- FOXP3 (Forkhead box protein P3) regulates transcription of [this gene product] [HTRIdb; PMID 20554955]
- hsa-miR-101-3p targets the mRNA of [this gene product] [miR2Disease, miRTarBase; PMID 18758459]
- hsa-miR-130a targets the mRNA of [this gene product] [miRTarBase; PMID 18758459]
- hsa-miR-19a targets the mRNA of [this gene product] [miRTarBase; PMID 18758459]
- hsa-miR-19b-3p targets the mRNA of [this gene product] [miRTarBase; PMID 18758459]
- hsa-miR-760 targets the mRNA of [this gene product] [miRTarBase; PMID 32763910]
- Phosphorylation at Ser775 by AKT1 [HPRD, KEA, PhosphoSite, SIGNOR, phosphoELM; PMID 12741986, 12757707]; PRKACA [HPRD, PhosphoSite, phosphoELM]; RPS6KA4 [PhosphoSite]; RPS6KA2 [PhosphoSite]; RPS6KA5 [PhosphoSite]; PDK1 [HPRD, PhosphoSite, phosphoELM]
- Binding partners, no direction known: ACACA [HPRD, SPIKE; PMID 16713569]; ACOT7 [HPRD, SPIKE; PMID 16713569, 17145710]; ADCY6 [HPRD, SPIKE; PMID 16713569]; AHDC1 [HPRD, IntAct, SPIKE; PMID 16713569, 32814053, 17145710]; ANKHD1 [HPRD, SPIKE; PMID 16713569]; ANP32A [HINT, HPRD, SPIKE; PMID 9353121, 16713569]; APBB1 [HPRD, SPIKE; PMID 16713569]; ARID5A [HPRD, IntAct, Lit-BM-17, SPIKE; PMID 16713569, 23275563, 32814053]; ATP1A3 [HPRD, SPIKE; PMID 16713569]; ATP6V0D1 [HPRD, IntAct, SPIKE; PMID 16713569, 32814053]; [this gene product] [DIP, HINT, HPRD, HuRI, IntAct, Lit-BM-17; PMID 15893665, 18337722, 11001934, 12965213, 14583607, 23512657, 23528090, 16713569, 25416956, 32296183, 24882209]; ATXN1L [HINT, Lit-BM-17; PMID 16121196, 16713569]; ATXN2 [HPRD, Lit-BM-17, SPIKE; PMID 16713569]; ATXN2L [HPRD, SPIKE; PMID 16713569]; BATF2 [HPRD, Lit-BM-17, SPIKE; PMID 16713569, 17145710]; BEND2 [HPRD, SPIKE; PMID 16713569, 17145710]; BRD10 [HPRD, SPIKE; PMID 16713569]; BTG3 [HPRD, SPIKE; PMID 16713569]; C1orf94 [HPRD, HuRI, IntAct, Lit-BM-17, SPIKE; PMID 16713569, 25416956, 32296183, 32814053, 17145710]; CAMK1 [HuRI, IntAct; PMID 32296183, 32814053]; CCDC136 [HPRD, SPIKE; PMID 16713569]; CCNK [HPRD, Lit-BM-17, SPIKE; PMID 16713569]; CFL1 [HPRD, IntAct, Lit-BM-17, SPIKE; PMID 16713569, 32814053]; CIC [HINT, HPRD, IntAct, SPIKE; PMID 17190598, 18337722, 23512657, 24155902, 33961781, 16713569, 28514442]; CIRBP [HPRD, IntAct, SPIKE; PMID 16713569, 32814053]; CLASRP [HINT, HPRD, SPIKE; PMID 33961781, 16713569]; CLEC4F [HPRD, SPIKE; PMID 16713569]; COIL [HINT, HPRD, IntAct, Lit-BM-17, SPIKE; PMID 12757932, 18439907, 16713569, 32814053]; CPSF7 [HPRD, Lit-BM-17, SPIKE; PMID 16713569]; CRK [HPRD, IntAct, Lit-BM-17, SPIKE; PMID 16713569, 23275563, 32814053]
- Binding partners, no direction known: CST3 [HPRD, SPIKE; PMID 16713569]; DAZAP2 [HPRD, Lit-BM-17, SPIKE; PMID 16713569]; DCTN3 [HPRD, SPIKE; PMID 16713569]; DNAJA3 [HPRD, IntAct, SPIKE; PMID 16713569, 32814053]; EFEMP2 [HPRD, IntAct, SPIKE; PMID 16713569, 32814053]; EIF1AY [HPRD, IntAct, SPIKE; PMID 16713569, 32814053]; EIF4ENIF1 [HPRD, IntAct, SPIKE; PMID 16713569, 32814053]; ELP5 [HPRD, IntAct, Lit-BM-17, SPIKE; PMID 16713569, 32814053, 17145710]; ENTPD6 [HPRD, SPIKE; PMID 16713569]; ESRP1 [HuRI, IntAct; PMID 25416956, 32296183, 32814053]; FAM193B [HPRD, SPIKE; PMID 16713569]; FAT4 [HPRD, SPIKE; PMID 16713569]; FDPS [HPRD, IntAct, SPIKE; PMID 16713569, 32814053]; FHL2 [HPRD, SPIKE; PMID 16713569]; GAPDH [HPRD, Lit-BM-17, SPIKE; PMID 8872471, 16713569]; GCA [HPRD, IntAct, SPIKE; PMID 16713569, 32814053]; GCFC2 [HPRD, SPIKE; PMID 16713569]; GMEB2 [HPRD, HuRI, IntAct, SPIKE; PMID 16713569, 32296183]; GPATCH8 [HPRD, SPIKE; PMID 16713569, 17145710]; GSPT1 [HPRD, SPIKE; PMID 16713569]; HIVEP1 [HPRD, IntAct, Lit-BM-17, SPIKE; PMID 16713569, 23414517]; HPCAL1 [HPRD, IntAct, SPIKE; PMID 16713569, 32814053]; HSFX1 [HPRD, IntAct, SPIKE; PMID 16713569, 32814053, 17145710]; HSPA1A [HPRD, SPIKE; PMID 16713569]; IL34 [HPRD, SPIKE; PMID 16713569, 17145710]; IPO8 [HPRD, SPIKE; PMID 16713569]; IST1 [HPRD, HuRI, IntAct, Lit-BM-17, SPIKE; PMID 16713569, 32296183, 32814053, 17145710]; ITGB4 [HPRD, SPIKE; PMID 16713569]; KAT5 [HINT, HPRD, IntAct, SPIKE; PMID 17110330, 32814053, 17145710]; KAT6A [HPRD, SPIKE; PMID 16713569]
- Binding partners, no direction known: KCNAB2 [HPRD, SPIKE; PMID 16713569]; KIAA1549L [HPRD, SPIKE; PMID 16713569, 17145710]; KLF11 [HPRD, SPIKE; PMID 16713569]; KLHL12 [HPRD, IntAct, Lit-BM-17, SPIKE; PMID 16713569, 32814053]; KLHL8 [HPRD, SPIKE; PMID 16713569]; LDB1 [HPRD, SPIKE; PMID 16713569]; LRSAM1 [HPRD, IntAct, SPIKE; PMID 16713569, 32814053]; MATN2 [HPRD, SPIKE; PMID 16713569]; MBP [HPRD, SPIKE; PMID 16713569]; MED15 [HPRD, SPIKE; PMID 16713569]; METTL17 [HPRD, SPIKE; PMID 16713569, 17145710]; METTL27 [HuRI, IntAct; PMID 32296183, 32814053]; MSMO1 [HPRD, SPIKE; PMID 16713569]; MTERF4 [HPRD, SPIKE; PMID 16713569, 17145710]; MYO18A [HPRD, SPIKE; PMID 16713569, 17145710]; MYO18A [HPRD, SPIKE; PMID 16713569, 17145710]; NARS1 [HPRD, IntAct, SPIKE; PMID 16713569, 32814053]; NCOR1 [HPRD, SPIKE; PMID 16713569]; NCOR2 [HINT, Lit-BM-17; PMID 16121196, 21475249]; NR4A1 [HPRD, SPIKE; PMID 16713569]; NUDT21 [HPRD, IntAct, Lit-BM-17, SPIKE; PMID 16713569, 32814053]; NUMBL [HPRD, SPIKE; PMID 16713569]; OAZ1 [HPRD, SPIKE; PMID 16713569]; OTX2 [HPRD, Lit-BM-17, SPIKE; PMID 16713569, 23275563]; PEPD [HPRD, IntAct, SPIKE; PMID 16713569, 32814053]; PHPT1 [HPRD, IntAct, SPIKE; PMID 16713569, 32814053]; PLEKHA5 [Lit-BM-17, SPIKE; PMID 16713569, 17145710]; PLEKHN1 [HuRI, IntAct; PMID 32296183, 32814053]; POM121 [HPRD, SPIKE; PMID 16713569]; PPP6R2 [HPRD, SPIKE; PMID 16713569]
- Binding partners, no direction known: PQBP1 [HPRD, SPIKE; PMID 12062018, 16713569]; PRDM1 [HPRD, SPIKE; PMID 16713569]; PRRC2A [HPRD, Lit-BM-17, SPIKE; PMID 16713569]; PRRC2B [HPRD, IntAct; PMID 16713569, 32814053]; PSMC3 [HPRD, IntAct, SPIKE; PMID 16713569, 32814053]; PTGDS [HPRD, IntAct, SPIKE; PMID 16713569, 32814053]; PUM1 [HPRD, SPIKE; PMID 16713569]; QRICH1 [HPRD, SPIKE; PMID 16713569]; R3HDM1 [HPRD, SPIKE; PMID 16713569]; R3HDM2 [HPRD, SPIKE; PMID 16713569, 17145710]; RAD54L2 [HPRD, SPIKE; PMID 16713569, 17145710]; RAPGEF4 [HPRD, SPIKE; PMID 16713569]; RBFOX1 [Lit-BM-17, SPIKE; PMID 16713569]; RBFOX2 [HPRD, HuRI, IntAct, Lit-BM-17, SPIKE; PMID 16713569, 23275563, 25416956]; RBPJ [IntAct, Lit-BM-17; PMID 21475249]; RBPMS [HPRD, HuRI, IntAct, Lit-BM-17, SPIKE; PMID 16713569, 25416956, 32296183, 32814053]; RCN1 [HPRD, IntAct, SPIKE; PMID 16713569, 32814053]; RHOXF2 [HPRD, IntAct, Lit-BM-17, SPIKE; PMID 16713569, 32814053]; RNF31 [HPRD, IntAct, SPIKE; PMID 16713569, 32814053]; SAR1A [HPRD, SPIKE; PMID 16713569]; SETD2 [HPRD, SPIKE; PMID 16713569]; SGMS1 [HPRD, SPIKE; PMID 16713569]; SIX5 [HPRD, Lit-BM-17, SPIKE; PMID 16713569]; SLC51A [IntAct, Lit-BM-17; PMID 16713569, 32814053]; SMARCC2 [HPRD, SPIKE; PMID 16713569]; SPEN [HPRD, SPIKE; PMID 16713569]; SREBF1 [HPRD, IntAct, SPIKE; PMID 16713569, 32814053]; SREBF2 [SPIKE; PMID 20936779]; ST6GALNAC6 [HPRD, IntAct, SPIKE; PMID 16713569, 32814053]; STAC2 [HPRD, IntAct, SPIKE; PMID 16713569, 32814053]
- Binding partners, no direction known: SUGP2 [HPRD, SPIKE; PMID 16713569]; SUPT20H [HPRD, IntAct, SPIKE; PMID 16713569, 32814053]; SYBU [IntAct, SPIKE; PMID 32296183, 32814053, 16713569]; TBC1D5 [HPRD, Lit-BM-17, SPIKE; PMID 16713569]; TCAP [HPRD, IntAct, Lit-BM-17, SPIKE; PMID 16713569, 23414517, 32814053]; TENT5A [HPRD, IntAct, Lit-BM-17, SPIKE; PMID 16713569, 23275563, 32814053]; TENT5B [HPRD, HuRI, IntAct, Lit-BM-17, SPIKE; PMID 16713569, 23275563, 32296183, 32814053, 17145710]; TOLLIP [HPRD, IntAct, SPIKE; PMID 16713569, 32814053]; TOX4 [HPRD, IntAct, SPIKE; PMID 16713569, 32814053]; TRAF2 [HPRD, HuRI, IntAct, Lit-BM-17, SPIKE; PMID 16713569, 25416956, 32296183, 32814053]; TRIM32 [HPRD, IntAct, Lit-BM-17, SPIKE; PMID 16713569, 32814053]; TRIP6 [HPRD, IntAct, SPIKE; PMID 16713569, 32814053]; TTC19 [HPRD, IntAct, SPIKE; PMID 16713569, 32814053]; U2AF2 [HPRD, IntAct, LMPID, Lit-BM-17, SPIKE; PMID 16713569, 20037628]; UBAP2L [HPRD, SPIKE; PMID 16713569]; UBE2E3 [HPRD, IntAct, SPIKE; PMID 16713569, 32814053]; UBE2I [HPRD, IntAct, SPIKE; PMID 16713569, 32814053]; UBQLN4 [BioGRID, HINT, HPRD, Lit-BM-17, SPIKE; PMID 11001934, 16713569]; USP54 [HPRD, HuRI, IntAct, Lit-BM-17, SPIKE; PMID 16713569, 32296183, 32814053]; USP7 [ELM, HPRD, SPIKE; PMID 12093161, 16713569]; VSNL1 [HPRD, IntAct, SPIKE; PMID 16713569, 32814053]; VSTM2L [HPRD, IntAct, SPIKE; PMID 16713569, 32814053]; WASHC2C [HPRD, SPIKE; PMID 16713569]; WNK1 [HPRD, SPIKE; PMID 16713569]; YWHAE [DOMINO, HINT, HPRD, InnateDB, IntAct, LMPID, Lit-BM-17, SPIKE; PMID 12757707, 35271311, 23275563, 32814053, 20037628, 16713569]; YWHAH [HINT, IntAct; PMID 33961781, 32814053]; YWHAZ [DOMINO, HINT, HPRD, InnateDB, IntAct, LMPID, Lit-BM-17, SPIKE; PMID 12757707, 20037628, 35271311, 32814053, 16713569]; YY1AP1 [HPRD, Lit-BM-17, SPIKE; PMID 16713569]; ZBTB32 [HPRD, SPIKE; PMID 16713569, 17145710]; ZC3H10 [HPRD, IntAct, Lit-BM-17, SPIKE; PMID 16713569, 23275563, 32814053, 17145710]
- Binding partners, no direction known: ZC3H7B [HPRD, SPIKE; PMID 16713569, 17145710]; ZCCHC13 [HPRD, SPIKE; PMID 16713569]; ZHX1 [HINT, HPRD, IntAct, Lit-BM-17, SPIKE; PMID 12659632, 16713569, 32814053]; ZHX2 [HPRD, SPIKE; PMID 16713569]; ZHX3 [HPRD, SPIKE; PMID 16713569]; ZNF276 [HPRD, IntAct, SPIKE; PMID 16713569, 32814053]; ZNF488 [HPRD, HuRI, IntAct, SPIKE; PMID 16713569, 32296183, 32814053]; ZNF609 [HPRD, SPIKE; PMID 16713569, 17145710]; ZNF804A [HPRD, SPIKE; PMID 16713569, 17145710]; ZSWIM8 [HPRD, SPIKE; PMID 16713569, 17145710]; ZYX [HPRD, SPIKE; PMID 16713569]

Intercellular roles and location: intracellular

Target: ATXN1
Identifier: P54253
Protein name: Ataxin-1